Telomerase holoenzyme complex
Organism: Mus musculus
Complex Portal accession: CPX-1124
Assembly: Heterononamer

A reverse transcriptase complex that is essential for maintenance of telomeres. Catalytic subunit Tert and RNA template terc (CPX-19) are essential for telomerase activity. Elongates the single-stranded G-rich 3-prime protruding ends of chromosomal DNA using Terc RNA as a template. Terc, Dkc1, Gar1, Nhp2 & Nop10 form the box H/ACA telomerase ribonucleoprotein (RNP) complex which then binds to Tert forming the telomerase holoenzyme complex. Wrap53 (also known as Tcab1, Q8VC51) binds to the CAB box in Terc and facilitates localization of the telomerase complex to Cajal bodies. In S-phase, telomerase holoenzyme complex is targeted from Cajal bodies to telomeres by binding of Tert to the shelterin subunit, Acd (Q5EE38).

Properties: The interaction between the molecular chaperons p23 (Ptges3, Q9R0Q7) and Hsp90 (Hsp90ab1, P11499 or Hsp90aa1, P07901) with the catalytic subunit Tert, following its synthesis in the cytoplasm, is essential to its function. Terc is cotranscribed with and is bound by Dkc1, Nop10, Nhp2 and Naf1 (Q3UMQ8). Subsequently, Naf1 is substituted by Gar1. Terc, Dkc1, Nop10, Nhp2 and Gar1 form a complex called the box H/ACA telomerase RNP (ribonucleoprotein) complex. The ATPases Reptin (Ruvbl2, Q9WTM5) and Pontin (Ruvbl1, P60122) bind to Tert and help to assemble the telomerase RNP complex and consequently the telomerase holoenzyme. Wrap53, Tep1 (P97499), Est1A (Smg6, P61406) & Pot1 (Q91WC1) are probably closely associated with the complex but are not considered part of the complex itself. It is possible that the complex contains two copies of the enzyme telomerase, however, the nature of this in context of the other subunits is not clear yet.

Gene Ontology: telomere maintenance via telomerase (GO:0007004); telomerase holoenzyme complex (GO:0005697); telomeric DNA binding (GO:0042162); telomerase activity (GO:0003720)

Components:
Tert (Telomerase reverse transcriptase, UniProt O70372), 1 copy
Nop10 (H/ACA ribonucleoprotein complex subunit 3, UniProt Q9CQS2), 2 copies
Nhp2 (H/ACA ribonucleoprotein complex subunit 2, UniProt Q9CRB2), 2 copies
Gar1 (H/ACA ribonucleoprotein complex subunit 1, UniProt Q9CY66), 2 copies
Dkc1 (H/ACA ribonucleoprotein complex subunit DKC1, UniProt Q9ESX5), 2 copies
RNA URS00004A29D0_10090, 1 copy

EC: 2.7.7.49
Evidence: biological system reconstruction evidence based on inference from background scientific knowledge used in manual assertion (ECO:0005547)
References: PMID 26581521, PMID 20351177, PMID 18082603, PMID 27215853, PMID 26400640, PMID 28196338